Candidate Homo sapiens genes, from OCR of the figure and alias matching: BID, ENDOG, MTOR, XIAP

Caption: Mechanisms of cell death induced by benzopyran compounds by minor chemical modifications of the benzopyran scaffold. Minor modifications of the benzopyran scaffold alter the mechanisms of cell death. Phenoxodiol induces classic caspase-mediated apoptosis caused by inhibition of a surface NADH oxidase and disruption of the sphingomyelin cycle resulting in caspase-mediated apoptosis (pathway 1); ME-128, NV-143 and ME-344 (previously NV-128) uncouple mitochondrial oxidative phosphorylation resulting in autophagy mediated by increased AMP kinase due to changes in the ATP/ADP ratio and mTOR disruption and cell death induced by endonuclease G translocation to the nucleus that proceeds in the presence of a pan-caspase inhibitor (pathway 2 and 3); triphendiol (NV-196) induces both caspase-mediated and caspase-independent cell death (pathways 1 and 2). Mitochondrial respiratory chain complexes (I, II, III, and IV), along with complex V (ATP synthase), function together in mitochondrial oxidative phosphorylation and are shown in the inset
Paper: Pharmacology and toxicology of the novel investigational agent Cantrixil (TRX-E-002-1). Muhammad Wasif Saif, et al. Cancer Chemother Pharmacol. 2017;79(2):303-314. PMC5306062, F2
Pathway figure: Cell death induced by benzopyran compounds by minor chemical modifications of the benzopyran scaffold
